Glycan: (Fuc)1 (Gal)3 (GalNAc)1 (GlcNAc)2 (Neu5Ac)1
KEGG glycan G11655

Properties
* Mass: 1551.4
* Composition: (Fuc)1 (Gal)3 (GalNAc)1 (GlcNAc)2 (Neu5Ac)1

Cross-references
* GlyTouCan: G67887DB
* JCGGDB: JCGG-STR015663

References
* Sueyoshi S et al. Carbohydrate structures of recombinant soluble lamp-1 and leukosialin containing sialyl Le(x) terminus. Bioorg Med Chem 2:1331-8 (1994) PMID:7757427
